Reaction class: C1b-C1x:O1a+*-*+C8y:C8y-C8y; C8x-C8y:*-C1x:C8y+N4x-C8y+N4x
KEGG reaction class RC00864 (atom-type changes at the reaction centre, the different atoms and the matched atoms)

Substrate-product pairs
Hydroxymethylbilane / Uroporphyrinogen I

Reactions
Hydroxymethylbilane <=> Uroporphyrinogen I + H2O (R03166)

Pathways
Porphyrin metabolism (rn00860)
Metabolic pathways (rn01100)
Biosynthesis of secondary metabolites (rn01110)
